MNXR123427: reaction in the MetaNetX namespace

Reaction: UDP + H(+) + decaprenoxanthin monoglucoside = UDP-alpha-D-glucose + decaprenoxanthin
Mass and charge balanced.
Compounds:
- UDP (MNXM1102128; chebi:58223), C9H11N2O12P2, charge -3, SMILES O=C1C=CN([C@@H]2O[C@H](COP(=O)([O-])OP(=O)([O-])[O-])[C@@H](O)[C@H]2O)C(=O)N1
- H(+) (MNXM1; mnx:PROTON), H, charge 1, SMILES [H+]
- decaprenoxanthin monoglucoside (MNXM818736; metacycM:CPD-20671), C56H82O7, charge 0, SMILES CC1=CCC(C/C=C(\C)CO)C(C)(C)C1/C=C/C(C)=C/C=C/C(C)=C/C=C/C=C(C)/C=C/C=C(C)/C=C/C1C(C)=CCC(C/C=C(\C)CO[C@@H]2O[C@H](CO)[C@@H](O)[C@H](O)[C@H]2O)C1(C)C
- UDP-alpha-D-glucose (MNXM1364019; chebi:58885), C15H22N2O17P2, charge -2, SMILES O=C1C=CN([C@@H]2O[C@H](COP(=O)([O-])OP(=O)([O-])O[C@H]3O[C@H](CO)[C@@H](O)[C@H](O)[C@H]3O)[C@@H](O)[C@H]2O)C(=O)N1
- decaprenoxanthin (MNXM737120; metacycM:CPD-19254), C50H72O2, charge 0, SMILES CC1=CCC(C/C=C(\C)CO)C(C)(C)C1/C=C/C(C)=C/C=C/C(C)=C/C=C/C=C(C)/C=C/C=C(C)/C=C/C1C(C)=CCC(C/C=C(\C)CO)C1(C)C
EC numbers: 2.4.1.M35

The same reaction in each source database:
- MetaCyc RXN18HP-7: UDP-alpha-D-glucose + decaprenoxanthin => decaprenoxanthin monoglucoside + UDP + H+
- ModelSEED rxn42588: UDP-glucose + (2R,6R,2'R,6'R)-decaprenoxanthin = UDP + decaprenoxanthin beta-D-glucoside
